alpha-Methyl-D-glucoside (cpd15584) in ModelSEED biochemistry

formula C7H14O6, charge 0, mass 194.0; SMILES CO[C@H]1O[C@H](CO)[C@@H](O)[C@H](O)[C@H]1O; InChIKey HOVAGTYPODGVJG-ZFYZTMLRSA-N

Synonyms: Methyl-D-glucoside; a-methyl-D-glucoside; alpha-Methylglucoside; alpha-methylglucoside; alphaMG; methyl alpha-D-glucopyranose; methyl alpha-D-glucopyranoside; methyl alpha-D-glucoside

MetaCyc CPD-3582

Formed in:
- H+ [outside] + alpha-Methyl-D-glucoside [outside] <=> H+ [inside] + alpha-Methyl-D-glucoside [inside] (rxn12524)
Consumed in:
- H2O + alpha-Methyl-D-glucoside <=> D-Glucose + Methanol (rxn09978, EC 3.2.1.21)